Text mining of the figure suggests these Homo sapiens genes: PIEZO1, PROCR, GLP1R

Caption: New discoveries in osteoarthritis from basic and clinical perspectivesThis schematic model integrates two pivotal mechanisms in osteoarthritis (OA) pathogenesis and treatment, as revealed by Zhu et al.4 and Yang et al.5 Left (A and B): in the articular cartilage, a specific population of Procr+ chondroprogenitors resides in the superficial zone, particularly in load-bearing areas like the tibial plateau. Right (Cand D): a systemic pathway links gut microbiota metabolism to joint health
Paper: The local-mechanical and systemic-metabolic dialogue: A new dawn in osteoarthritis treatment. Duo Wang, et al. Innovation (Camb). 2026 Apr 06;7(4). PMC13069410, F1
Pathway figure: New discoveries in osteoarthritis from basic and clinical perspectivesThis schematic model integrates two pivotal mechanisms in osteoarthritis (OA) pathogenesis and treatment, as revealed by Zhu et al
